Pathway figure: Fatty acid metabolism in S
Paper: Incorporation of Extracellular Fatty Acids by a Fatty Acid Kinase-Dependent Pathway in Staphylococcus aureus. Joshua B. Parsons, et al. Mol Microbiol. ;92(2):234-245. PMC4007170, Fig. 1
Possible Homo sapiens genes, matched automatically to the figure's text: FAS, PTK2

Caption: Fatty acid metabolism in S. aureus.Phosphatidic acid (PtdOH) is synthesized by the stepwise acylation of sn-glycerol-3-phosphate by PlsY that transfers a fatty acid to the 1-position from acyl-phosphate (acyl-PO4) followed by PlsC that acylates the 2-position using acyl-ACP. Acyl-ACP is produced by the type II fatty acid biosynthetic pathway (FASII), and PlsX catalyzes the inter-conversion of acyl-ACP and acyl-PO4. Exogenous fatty acids enter the cell and may be activated by either a fatty acid kinase or acyl-ACP synthetase pathway. Our experiments show strain PDJ39 (ΔplsX) requires both exogenous fatty acids and de novo fatty acid synthesis for growth and has fatty acid kinase activity in cell extracts. These data rule out the presence of an acyl-ACP synthetase (Aas, red) and show the presence of a fatty acid kinase (Fak, green) pathway for the incorporation of exogenous fatty acids into phospholipids. The acyl-PO4 may either be used by PlsY or converted by PlsX to acyl-ACP that can either be elongated or utilized by PlsC. The gene(s) encoding Fak are unknown.
